Pathway figure: Triptolide-induced apoptosis in non-small cell lung cancer via a novel miR204-5p/Caveolin-1/Akt-mediated pathway
Paper: Triptolide-induced apoptosis in non-small cell lung cancer via a novel miR204-5p/Caveolin-1/Akt-mediated pathway. Brian J. Philips, et al. Oncotarget. 2020 Jul 14;11(28):2793-2806. PMC7367654, F7
Possible Homo sapiens genes, matched automatically to the figure's text: SIRT1, CAV1, SIRT3

Caption: TL decreases protein expression of both SIRT-1 and SIRT-3 through independent pathways resulting in mitochondrial dysfunction in NSCLC.
